Uracil
Canis lupus familiaris, Comparative Toxicogenomics Database, MeSH D014498

Effects on cell and tissue processes:
- [Polychlorinated Biphenyls affects uracil biosynthetic process] which results in decreased abundance of Uracil, in Brain (PMID 31195005)
- [[Polychlorinated Biphenyls co-treated with Phenobarbital] affects uracil biosynthetic process] which results in decreased abundance of Uracil, in Brain (PMID 31195005)
